(S)-3-(indol-3-ylmethyl)-6,7,8,8a-tetrahydropyrrolo[1,2-a]pyrazin-1-one (cpd38686) in ModelSEED biochemistry

formula C16H17N3O, charge 0; SMILES O=C1NC(Cc2c[nH]c3ccccc23)=CN2CCC[C@@H]12; InChIKey FJRBFGWVEWZBJD-HNNXBMFYSA-N

Synonyms: (8aS)-3-(1H-indol-3-ylmethyl)-2H,6H,7H,8H,8aH-pyrrolo[1,2-a]pyrazin-1-one; (8aS)-3-(1H-indol-3-ylmethyl)-6,7,8,8a-tetrahydro-2H-pyrrolo[1,2-a]pyrazin-1-one; (8aS)-3-(1H-indol-3-ylmethyl)-6,7,8,8a-tetrahydropyrrolo[1,2-a]pyrazin-1(2H)-one; (8aS)-3-[(1H-indol-3-yl)methyl]-1H,2H,6H,7H,8H,8aH-pyrrolo[1,2-a]pyrazin-1-one

MetaCyc CPD-25421; ChEBI 145652

Formed in:
- 2 ATP + NADPH + L-Tryptophan + L-Proline => H2O + NADP + 2 PPi + 2 AMP + H+ + (S)-3-(indol-3-ylmethyl)-6,7,8,8a-tetrahydropyrrolo[1,2-a]pyrazin-1-one (rxn55230)
- NADPH + Peptidyl-Carrier-Protein-L-proline + Trp-Tryptophanyl-Carrier-Proteins <=> H2O + NADP + H+ + 2 ACP + (S)-3-(indol-3-ylmethyl)-6,7,8,8a-tetrahydropyrrolo[1,2-a]pyrazin-1-one (rxn57928)
Consumed in:
- DMAPP + (S)-3-(indol-3-ylmethyl)-6,7,8,8a-tetrahydropyrrolo[1,2-a]pyrazin-1-one => PPi + (S)-3-{[2-(1,1-dimethylallyl)-indol-3-yl]methyl}-6,7,8,8a-tetrahydropyrrolo[1,2-a]pyrazin-1-one (rxn55231)
- Sulfur-Acceptors + (S)-3-(indol-3-ylmethyl)-6,7,8,8a-tetrahydropyrrolo[1,2-a]pyrazin-1-one <=> H+ + Donor-H2 + 1-hydroxy-3-(indol-3-ylmethyl)-6H,7H,8H-5lambda(5)-pyrrolo[1,2-a]pyrazine (rxn55318)